MNXR155722: Exit of deoxy-fluvastatin-dinor into hepatic vein for excretion in urine

Reaction: Deoxy-fluvastatin-dinor (MNXM744687) [side 1] = Deoxy-fluvastatin-dinor (MNXM744687) [side 2]
Mass and charge balanced. Transport between compartments.
Compounds:
- Deoxy-fluvastatin-dinor (MNXM744687; biggM:deoxfvs), C22H21FNNaO2, charge 0, SMILES CC(C)N1C2=CC=CC=C2C(C2=CC=C(F)C=C2)=C1C=CCCC(=O)O[Na]

The same reaction in each source database:
- BiGG DEOXFVSitx: Deoxy-fluvastatin-dinor [peroxisome] = Deoxy-fluvastatin-dinor [cytosol]
- BiGG DEOXFVStev (Exit of deoxy-fluvastatin-dinor into hepatic vein for excretion in urine): Deoxy-fluvastatin-dinor [extracellular] = Deoxy-fluvastatin-dinor [cytosol]
- BiGG EX_deoxfvs_e (Exchange reaction for deoxy-fluvastatin-dinor in hepatic vein): Deoxy-fluvastatin-dinor [model boundary] = Deoxy-fluvastatin-dinor [extracellular]
